CXCL13 (Homo sapiens): relations recorded in NCI Pathway Interaction Database
The pairs below are inferred automatically from reactions and complexes. Any citations are for those, not for the pair itself.

CXCL13 catalyses a step that precedes the step catalysed by SLC24A1 [PMID 1313429, 1708307, 3919143, 7683662, 7750573, 8125934 and 34 more]; SLC24A2 [PMID 1313429, 1708307, 3919143, 7683662, 7750573, 8125934 and 34 more].